ZBTB40 (zinc finger and BTB domain containing 40)
Signalling relations curated in SPIKE. Organism: Homo sapiens.

- Upstream: ATM regulates (effect not stated) ZBTB40 by phosphorylation [Matsuoka 2007, PMID 17525332]